MNXR99496: FMN dependent monooxygenase isethionate

Reaction: FMN + sulfite + glycolaldehyde + H2O = Flavin mononucleotide reduced + 2-hydroxyethane-1-sulfonate + O2
Not balanced or not checked.
Compounds:
- FMN (MNXM1364147; chebi:17621), C17H21N4O9P, charge 0, SMILES CC1=C(C)C=C2C(=C1)N=C1C(=O)NC(=O)N=C1N2C[C@H](O)[C@H](O)[C@H](O)COP(=O)(O)O
- sulfite (MNXM726339; chebi:17359), O3S, charge -2, SMILES O=S([O-])[O-]
- glycolaldehyde (MNXM734590; chebi:17071), C2H4O2, charge 0, SMILES O=CCO
- H2O (WATER; mnx:WATER), H2O, charge 0, SMILES [H]O[H]
- Flavin mononucleotide reduced (MNXM162674; biggM:fmnRD)
- 2-hydroxyethane-1-sulfonate (MNXM1630; chebi:61904), C2H5O4S, charge -1, SMILES O=S(=O)([O-])CCO
- O2 (MNXM735438; chebi:15379), O2, charge 0, SMILES O=O

The same reaction in each source database:
- BiGG FDMO6_1 (FMN dependent monooxygenase isethionate): FMN C17H19N4O9P + Glycolaldehyde + H+ + H2O H2O + Sulfite = O2 O2 + Flavin mononucleotide reduced C17H21N4O9P + Isethionate C2H5O4S
